Relations of Homo sapiens GDE1 in HumanCyc, through Pathway Commons
These relations were computed from reaction records, so a cited paper may support only one of the underlying steps.

GDE1 catalyses a step that precedes the step catalysed by ALOX12 [PMID 10760272, 27245907]; ALOX15 [PMID 10760272, 27245907]; ALOX5 [PMID 10760272, 27245907]; CDIPT [PMID 8110188, 9407135, 10760272, 12576545, 16472945]; FAAH [PMID 9122178, 9822713, 10760272]; FAAH2 [PMID 10760272, 17015445]; GPAM [PMID 10760272, 12576545, 16472945, 18238778, 18718904, 19336658 and 1 more]; GPAT2 [PMID 10760272, 12576545, 16472945, 18238778, 18718904, 19336658 and 1 more]; GPAT3 [PMID 10760272, 12576545, 20797612]; GPAT4 [PMID 10760272, 12576545, 16472945, 17170135, 18238778, 18718904 and 1 more]; MIOX [PMID 10760272, 12576545, 15504367, 16472945, 18364358]; PGS1 [PMID 10760272, 12576545, 20797612]; SULT1C3 [PMID 20797612]; SULT1E1 [PMID 20797612].
GDE1 controls consumption of 1-(sn-glycero-3-O-phosphonato)-1D-myo-inositol [PMID 10760272, 12576545, 16472945]; an sn-glycerol 3-phosphate [PMID 20797612].
GDE1 controls production of alcohol [PMID 20797612]; myo-inositol [PMID 10760272, 12576545, 16472945].